Dihydrosanguinarine (DHSA) primarily exerts its anti-tumor effects by inducing apoptosis in LA795, SW1990 and PANC-1 cells
Dihydrosanguinarine: A Review of Its Pharmacology, Structure–Activity Relationship, Toxicity, Pharmacokinetics, and Clinical Prospects. Xiaoqi Yin, et al. Int J Mol Sci. 2026 Jun;27(11). PMC13257051, F2

(A) Dihydrosanguinarine (DHSA) primarily exerts its anti-tumor effects by inducing apoptosis in LA795, SW1990 and PANC-1 cells. (B) DHSA inhibits the PI3K/AKT signaling pathway to suppress LPS-induced hepatitis in mice. In addition, DHSA also inhibits the NF-κB pathway and exerts anti-inflammatory effects in vitro. (C) DHSA influences the AMPK signaling pathway to enhance the body’s insulin sensitivity. (D) DHSA primarily influences the neuroprotective effects of VGSCs and GABA receptors. Created with BioGDP.com (https://biogdp.com) (accessed on 14 February 2026)

Candidate Homo sapiens genes, from OCR of the figure and alias matching: CXCL3, CXCL1, CXCL2, CCL2
